AP1G1-PACS1-FURIN complex

Organism: Homo sapiens

Subunits
AP-1 complex subunit gamma-1 (AP1G1, UniProt O43747). Subunit of clathrin-associated adaptor protein complex 1 that plays a role in protein sorting in the late-Golgi/trans-Golgi network (TGN) and/or endosomes. The AP complexes mediate both the recruitment of clathrin to membranes and the recognition of sorting signals within the cytosolic tails of transmembrane cargo molecules.
Furin (FURIN, UniProt P09958), EC 3.4.21.75. Furin is likely to represent the ubiquitous endoprotease activity within constitutive secretory pathways and capable of cleavage at the RX(K/R)R consensus motif
Phosphofurin acidic cluster sorting protein 1 (PACS1, UniProt Q6VY07). Coat protein that is involved in the localization of trans-Golgi network (TGN) membrane proteins that contain acidic cluster sorting motifs. Controls the endosome-to-Golgi trafficking of furin and mannose-6-phosphate receptor by connecting the acidic-cluster-containing cytoplasmic domain of these molecules with the adapter-protein complex-1 (AP-1) of endosomal clathrin- coated membrane pits. Involved in HIV-1 nef-mediated removal of MHC-I from the cell surface to the TGN